Candidate Homo sapiens genes, from OCR of the figure and alias matching: SI, MTOR, ATG5

Caption: Schematic diagram of the proposed mechanism underlying HSYA-SDT-induced autophagy and inflammation inhibition in THP-1 macrophages. HSYA-mediated SDT induces an autophagic response through the PI3K/Akt/mTOR signaling pathway mediated by ROS, thereby inhibiting inflammation.
Paper: ROS-Dependent Activation of Autophagy through the PI3K/Akt/mTOR Pathway Is Induced by Hydroxysafflor Yellow A-Sonodynamic Therapy in THP-1 Macrophages. Yueqing Jiang, et al. Oxid Med Cell Longev. 2017;2017:8519169. PMC5278230, F7
Pathway figure: Proposed mechanism underlying HSYA-SDT-induced autophagy and inflammation inhibition in THP-1 macrophages
